One subsystem of Corynebacterium tuberculostearicum strain DSM 44922 (BioModels MODEL2407310001), a genome-scale metabolic model of Corynebacterium tuberculostearicum: 2 reactions and 2 genes.
The model assigns no subsystems; reactions are grouped by the KEGG pathway of their KEGG reaction, so a group may be only a fragment of its pathway.

reaction | equation | compartment | EC | gene rule | PMID
UTP-glucose-1-phosphate uridylyltransferase (irreversible) | D-Glucose 1-phosphate + H+ + UTP -> Diphosphate + UDPglucose | cytosol | 2.7.7.64, 2.7.7.9 | WP_179386230.1 | -
Ribulose 5-phosphate 3-epimerase | D-Ribulose 5-phosphate <-> D-Xylulose 5-phosphate | cytosol | 5.1.3.1 | WP_179386542.1 | -

Subsystem: Pentose and glucuronate interconversions